marimastat
Rattus norvegicus, Comparative Toxicogenomics Database, MeSH C100342

Interactions in context:
- marimastat inhibits the reaction [Hydrogen Peroxide results in increased activity of MAPK1 protein] (PMID 15574683)
- marimastat inhibits the reaction [Hydrogen Peroxide results in increased activity of MAPK3 protein] (PMID 15574683)
- marimastat inhibits the reaction [Hydrogen Peroxide results in increased activity of MAPK8 protein] (PMID 15574683)
